Urea cycle in Plasmodium falciparum (isolate 3D7)

Class: Nitrogen metabolism

Sub-pathway: L-ornithine and urea from L-arginine
Step 1 of 1: Arginase, gene ARG, UniProt Q8I384, EC 3.5.3.1
  L-arginine + H2O = urea + L-ornithine [RHEA:20569] PMID:15843155, PMID:19456858, PMID:20527960, PMID:21728378
  Cofactors: Mn(2+)
  Regulation: Feedback inhibition by product L-ornithine, (PubMed:15843155). Inhibited by 2(S)-amino-6-boronohexanoic acid (ABH); however, with less efficiency than human ARG1 (PubMed:20527960, PubMed:21728378).
  Evidence for the pathway: curator inference (PMID:15843155, PMID:20527960)
